Pathway figure: Development of an HPLC–HRMS Method for the Identification and Semi‐Quantitation in River Water Samples of the Transformation Products Originated From Heterogeneous Photocatalysis of Antipsychotic Drugs
Paper: Development of an HPLC–HRMS Method for the Identification and Semi‐Quantitation in River Water Samples of the Transformation Products Originated From Heterogeneous Photocatalysis of Antipsychotic Drugs. Elena De Rosa, et al. J Sep Sci. 2025 Oct 14;48(10). PMC12520203, F5

Caption: Proposed haloperidol transformation pathway indicating the identified TPs grouped for categories: (blue) hydroxylated TPs with structure loss; (pink) hydroxylated TPs with Cl loss; (orange) hydroxylated TPs with fluorine loss; and (green) hydroxylated TPs
